Reaction: (6R)-5,10-methylene-5,6,7,8-tetrahydrofolate (MNXM1102150) + NH4(+) (MNXM729302) + Dihydrolipoylprotein (MNXM731215) = (6S)-5,6,7,8-tetrahydrofolate (MNXM1103936) + [Protein]-S8-aminomethyldihydrolipoyllysine (MNXM740462)
Not balanced or not checked.
Compounds:
- (6R)-5,10-methylene-5,6,7,8-tetrahydrofolate (MNXM1102150; chebi:15636), C20H21N7O6, charge -2, SMILES NC1=NC2=C(C(=O)N1)N1CN(C3=CC=C(C(=O)N[C@@H](CCC(=O)[O-])C(=O)[O-])C=C3)C[C@H]1CN2
- NH4(+) (MNXM729302; chebi:28938), H4N, charge 1, SMILES [H][N+]([H])([H])[H]
- Dihydrolipoylprotein (MNXM731215; keggC:C02972), C8H16NOS2*, charge 0, SMILES [*]NC(=O)CCCC[C@@H](S)CCS
- (6S)-5,6,7,8-tetrahydrofolate (MNXM1103936; chebi:57453), C19H21N7O6, charge -2, SMILES NC1=NC2=C(N[C@@H](CNC3=CC=C(C(=O)N[C@@H](CCC(=O)[O-])C(=O)[O-])C=C3)CN2)C(=O)N1
- [Protein]-S8-aminomethyldihydrolipoyllysine (MNXM740462; keggC:C01242), C9H19N2OS2*, charge 0, SMILES [*]NC(=O)CCCC[C@@H](S)CCSCN

The same reaction in each source database:
- KEGG: [Protein]-S8-aminomethyldihydrolipoyllysine + Tetrahydrofolate <=> Dihydrolipoylprotein + 5,10-Methylenetetrahydrofolate + Ammonia

Names: [protein]-S8-aminomethyldihydrolipoyllysine:tetrahydrofolate aminomethyltransferase (ammonia-forming); aminomethyltransferase
EC numbers: 2.1.2.10 (aminomethyltransferase)
Source identifiers: KEGG R04125
MetaNetX MNXR144965
